archaetidylglycerol phosphate (cpd34144) in ModelSEED biochemistry

formula C46H77O11P2, charge -3, mass 868.055; SMILES CC(C)=CCC/C(C)=C/CC/C(C)=C/CC/C(C)=C/COC[C@@H](COP(=O)([O-])OC[C@H](O)COP(=O)([O-])[O-])OC/C=C(\C)CC/C=C(\C)CC/C=C(\C)CCC=C(C)C; InChIKey WUTGTEBDFLXELE-FJPWGQKQSA-K

Synonyms: 2,3-bis-O-geranylgeranyl-sn-glycero-1-phospho-3'-sn-glycerol 1-phosphate

MetaCyc CPD-17764

Formed in:
- DL-Glyceryl 1-phosphate + CDP-2,3-bis-O-(geranylgeranyl)-sn-glycerol <=> CMP + H+ + archaetidylglycerol phosphate (rxn42257)
Consumed in:
- H2O + archaetidylglycerol phosphate => Phosphate + archaetidylglycerol (rxn45825)